Drug: Tifurac sodium (USAN)
KEGG drug D06143

Properties
  Formula: C18H13O4S. Na. xH2O

Efficacy
  Analgesic

Class
  Anti-inflammatory
  DG01504  Nonsteroidal anti-inflammatory drug (NSAID)
  DG01906  Anti-inflammatory drug, acetic acid derivatives
  DG01898  Anti-inflammatory drug, phenylacetic acid derivative

Classification
  Drug groups > Anti-inflammatory > DG01504  Nonsteroidal anti-inflammatory drug (NSAID) > DG01906  Anti-inflammatory drug, acetic acid derivatives > DG01898  Anti-inflammatory drug, phenylacetic acid derivative

Cross-references
  CAS: 102488-97-1
  PubChem: 47207801
  LigandBox: D06143
